Relations of Homo sapiens COMMD9 in Comparative Toxicogenomics Database, through Pathway Commons
Pathway Commons computed the links between genes from records about chemicals. Many just mean that two genes share a chemical or a treatment in the cited papers.

COMMD9 has its expression controlled by NOG [PMID 27188386].
COMMD9 has its state changed by AQP7 [PMID 11972053, 32406909]; AQP9 [PMID 11972053, 19341753, 32406909]; AS3MT [PMID 28537708, 32406909]; CTSL [PMID 23968587, 32406909]; GSTO1 [PMID 16930657, 32406909]; PNP [PMID 12928150, 19248796, 32406909]; SLCO1B1 [PMID 16479312, 32406909].
COMMD9 is affected by 3,3',5,5'-tetrabromobisphenol A [PMID 31675489]; CGP 52608 [PMID 28238834]; Copper [PMID 24690739]; acrylamide [PMID 32763439]; arsenite(3-) [PMID 32406909]; atrazine [PMID 22378314]; benzo[a]pyrene [PMID 27901495]; bisphenol A [PMID 33376534]; carbamazepine [PMID 25979313]; copper(II) sulfate [PMID 19549813]; cyclosporin A [PMID 25562108]; diethylstilbestrol [PMID 36621641]; disulfiram [PMID 24690739]; dorsomorphin [PMID 27188386]; doxorubicin [PMID 29803840]; gallic acid [PMID 34408198]; ivermectin [PMID 32959892]; ozone [PMID 35430440]; silicon dioxide [PMID 34973136]; valproic acid [PMID 23179753, 25979313, 26272509, 27188386, 28001369].
COMMD9 is in a complex with G3BP1; RORA.